Organism: Myxococcus xanthus

Sub-pathway: pyridoxal 5'-phosphate from pyridoxamine 5'-phosphate
Step 1 of 1: Pyridoxine/pyridoxamine 5'-phosphate oxidase, gene pdxH, UniProt P21159, EC 1.4.3.5
  pyridoxamine 5'-phosphate + O2 + H2O = pyridoxal 5'-phosphate + H2O2 + NH4(+) [RHEA:15817]
  pyridoxine 5'-phosphate + O2 = pyridoxal 5'-phosphate + H2O2 [RHEA:15149]
  Cofactors: FMN
  Evidence for the pathway: by sequence model

Sub-pathway: pyridoxal 5'-phosphate from pyridoxine 5'-phosphate
Step 1 of 1: Pyridoxine/pyridoxamine 5'-phosphate oxidase, gene pdxH, UniProt P21159, EC 1.4.3.5
  pyridoxamine 5'-phosphate + O2 + H2O = pyridoxal 5'-phosphate + H2O2 + NH4(+) [RHEA:15817]
  pyridoxine 5'-phosphate + O2 = pyridoxal 5'-phosphate + H2O2 [RHEA:15149]
  Cofactors: FMN
  Evidence for the pathway: by sequence model

Pathway: pyridoxal 5'-phosphate salvage (cofactor metabolism) in Myxococcus xanthus.
